Escherichia coli serotype O:49 O antigen biosynthesis (MetaCyc pathway; reactions matched in BKMS-react)

- UDP-N-acetylglucosamine-undecaprenyl-phosphate N-acetylglucosaminephosphotransferase (EC 2.7.8.33) [Escherichia coli K-12 wecA; Bacillus subtilis subsp. subtilis str. 168 tagO]: UDP-N-acetyl-alpha-D-glucosamine + ditrans,octacis-undecaprenyl phosphate = UMP + N-acetyl-alpha-D-glucosaminyl-diphospho-ditrans,octacis-undecaprenol
   note: natural substrates
   ids: KEGG R08856; MetaCyc GLCNACPTRANS-RXN; BRENDA BR49478
-  (EC 2.3.1): acetyl-CoA + alpha-D-GlcNAc-PP-Und = 6-O-acetyl-alpha-D-GlcNAc-PP-Und + coenzyme A
   note: natural substrates
   ids: MetaCyc RXN-22415
-  (EC 2.4.1): dTDP-beta-L-rhamnose + 6-O-acetyl-alpha-D-GlcNAc-PP-Und = alpha-L-Rha-(1rarr3)-alpha-D-GlcNAc6Ac-PP-Und + dTDP + H+
   note: natural substrates
   ids: MetaCyc RXN-22416
-  (EC 2.4.1): UDP-N-acetyl-alpha-D-galactosamine + alpha-L-Rha-(1rarr3)-alpha-D-GlcNAc6Ac-PP-Und = beta-D-GalNAc-(1rarr4)-alpha-L-Rha-(1rarr3)-alpha-D-GlcNAc6Ac-PP-Und + UDP + H+
   note: natural substrates
   ids: MetaCyc RXN-22417
-  (EC 2.3.1): (S)-3-hydroxybutanoyl-CoA + dTDP-viosamine = coenzyme A + dTDP-4-deoxy-4-[(S)-3-hydroxybutanoylamino]-alpha-D-quinovose + H+
   note: natural substrates
   ids: MetaCyc RXN-22419
-  (EC 2.4.1): dTDP-4-deoxy-4-[(S)-3-hydroxybutanoylamino]-alpha-D-quinovose + beta-D-GalNAc-(1rarr4)-alpha-L-Rha-(1rarr3)-alpha-D-GlcNAc6Ac-PP-Und = alpha-DQui4NBuS3OH-(1rarr4)-beta-D-GalNAc-(1rarr4)-alpha-L-Rha-(1rarr3)-alpha-D-GlcNAc6Ac-PP-Und + dTDP + H+
   note: natural substrates
   ids: MetaCyc RXN-22418
- no enzyme assigned: alpha-DQui4NBuS3OH-(1rarr4)-beta-D-GalNAc-(1rarr4)-alpha-L-Rha-(1rarr3)-alpha-D-GlcNAc6Ac-PP-Und + H+ = alpha-DQui4NBuS3OH-(1rarr4)-beta-D-GalNAc-(1rarr4)-alpha-L-Rha-(1rarr3)-alpha-D-GlcNAc6Ac-PP-Und + H+
   note: natural substrates
   ids: MetaCyc RXN-22420
-  (EC 2.4.99): alpha-DQui4NBuS3OH-(1rarr4)-beta-D-GalNAc-(1rarr4)-alpha-L-Rha-(1rarr3)-alpha-D-GlcNAc6Ac-PP-Und = Escherichia coli serotype O:49 O antigen + di-trans,octa-cis-undecaprenyl diphosphate + H+
   note: natural substrates, protein
   ids: MetaCyc RXN-22421
Gene names in square brackets are Swiss-Prot proteins with that EC number.